Propranolol
Mustela, Comparative Toxicogenomics Database, MeSH D011433

Interactions in context:
- Propranolol inhibits the reaction [cyanopindolol binds to ADRB1 protein] (PMID 11815381)
